DUMP biosynthesis in Burkholderia vietnamiensis (strain G4 / LMG 22486) (Burkholderia cepacia (strain R1808))

Class: Pyrimidine metabolism

Sub-pathway: dUMP from dCTP (dUTP route)
Step 1 of 2: dCTP deaminase, gene dcd (Bcep1808_2517), UniProt A4JGW2, EC 3.5.4.13
  dCTP + H2O + H(+) = dUTP + NH4(+) [RHEA:22680]
  Function: Catalyzes the deamination of dCTP to dUTP.
  Evidence for the pathway: by sequence model
Step 2 of 2: Deoxyuridine 5'-triphosphate nucleotidohydrolase, gene dut (Bcep1808_2593), UniProt A4JH35, EC 3.6.1.23
  dUTP + H2O = dUMP + diphosphate + H(+) [RHEA:10248]
  Cofactors: Mg(2+)
  Function: This enzyme is involved in nucleotide metabolism: it produces dUMP, the immediate precursor of thymidine nucleotides and it decreases the intracellular concentration of dUTP so that uracil cannot be incorporated into DNA.
  Evidence for the pathway: by sequence model
